Automatic matches of the figure's words to Homo sapiens gene names (unchecked): GLI1, SUFU, GLI2, GLI3, SMO, KIF7

Caption: Canonical and non‐canonical Hedgehog signalling mechanisms in skeletal biology. In the basal state (Hh ligand absence), PTCH1 inhibits SMO, while SUFU and PKA bind and phosphorylate GLI transcription factors, generating GLI repressors (primarily GLI3R) that suppress osteogenic gene expression. Canonical pathway activation occurs when Hh ligands bind PTCH1, relieving SMO inhibition. Activated SMO promotes GLI activator formation (GLI1/2A) while Kif7 displaces SUFU from GLI3 at the primary cilium tip. The resulting GLIA translocates to the nucleus to induce osteoblast‐specific gene transcription, demonstrating the pathway's precise spatiotemporal regulation of osteogenesis
Paper: Hedgehog Signalling in Osteogenesis and Bone Metabolism: Molecular Mechanisms, Regulatory Networks and Implications for Skeletal Disease. Rohey Njie, et al. J Cell Mol Med. 2025 Aug;29(16). PMC12379553, F1
Pathway figure: Canonical and non‐canonical Hedgehog signalling mechanisms in skeletal biology
